RGR (Homo sapiens): relations recorded in Comparative Toxicogenomics Database
This database curates links between chemicals and genes. Its gene-to-gene pairs are inferred by rule, often only because both genes are linked to the same chemical, so the cited papers may not show a direct effect.

RGR is affected by CGP 52608 [PMID 28238834]; benzo[a]pyrene [PMID 27901495]; carmustine [PMID 15980968]; sodium arsenite [PMID 29301061].
RGR is in a complex with RORA.